NAD(+) biosynthesis in Clostridium kluyveri (strain NBRC 12016)

Class: Cofactor biosynthesis

Sub-pathway: deamido-NAD(+) from nicotinate D-ribonucleotide
Step 1 of 1: Probable nicotinate-nucleotide adenylyltransferase, gene nadD (CKR_0796), UniProt B9E022, EC 2.7.7.18
  nicotinate beta-D-ribonucleotide + ATP + H(+) = deamido-NAD(+) + diphosphate [RHEA:22860]
  Evidence for the pathway: by sequence model

Sub-pathway: quinolinate from iminoaspartate
Step 1 of 1: Quinolinate synthase, gene nadA (CKR_0669), UniProt B9DZP5, EC 2.5.1.72
  iminosuccinate + dihydroxyacetone phosphate => quinolinate + phosphate + 2 H2O + H(+) [RHEA:25888]
  Cofactors: [4Fe-4S] cluster
  Location: Cytoplasm
  Evidence for the pathway: by sequence model
